PsrA regulon
Ralstonia metallidurans CH34, RegPrecise 3

Biological process: Fatty acid degradation
Effector: Oleate
Regulator family: TetR
Regulator locus tag: Rmet_3595
Regulog: PsrA - Ralstonia
Regulator type: Transcription factor
Regulation mode: repressor
Size: 5 genes in 1 operons
Method: comparative genomics reconstruction; positions are relative to the first gene's start codon

Regulated operons:
- fabH-fabD-fabG-acpP-fabF. Site: CATCAAACGCGGGTATGATG at -226 (score 2.5). Genes: fabH (Rmet_2430): 3-oxoacyl-[acyl-carrier-protein] synthase, KASIII (EC 2.3.1.41); fabD (Rmet_2429): Malonyl CoA-acyl carrier protein transacylase (EC 2.3.1.39); fabG (Rmet_2428): 3-oxoacyl-[acyl-carrier protein] reductase (EC 1.1.1.100); acpP (Rmet_2427): Acyl carrier protein; fabF (Rmet_2426): 3-oxoacyl-[acyl-carrier-protein] synthase, KASII (EC 2.3.1.41).
